Comtd1 (MGI:MGI:1916406)
GO-CAM causal activity model. Organism: Mus musculus.

Other statements:
- Comtd1 (located in mitochondrion) [high throughput direct assay: PMID 18614015]